Reaction: adenosine 3',5'-bisphosphate + H(+) + a 6-sulfo-alpha-D-glucosyl-(1->6)-alpha-D-glucosyl-(1->6)-alpha-D-glucosyl-(1->3)-1-alkyl-2-acylglycerol = 3'-phosphoadenylyl sulfate + an alpha-D-glucosyl-(1->6)-alpha-D-glucosyl-(1->6)-alpha-D-glucosyl-(1->3)-1-alkyl-2-acylglycerol
Mass and charge balanced.

The same reaction in each source database:
- Rhea: an alpha-D-glucosyl-(1->6)-alpha-D-glucosyl-(1->6)-alpha-D-glucosyl-(1->3)-1-alkyl-2-acylglycerol + 3'-phosphoadenylyl sulfate = a 6-sulfo-alpha-D-glucosyl-(1->6)-alpha-D-glucosyl-(1->6)-alpha-D-glucosyl-(1->3)-1-alkyl-2-acylglycerol + adenosine 3',5'-bisphosphate + H(+)

Names: triglucosylalkylacylglycerol sulfotransferase
EC numbers: 2.8.2.19 (triglucosylalkylacylglycerol sulfotransferase)
Source identifiers: Rhea 13273
MetaNetX MNXR165587
